Reaction: RNase III mRNA processing substrate (MNXM21624) = RNase III processing product mRNA (MNXM21625) + 2 ssRNAs (MNXM733352)
Not balanced or not checked.
Compounds:
- RNase III mRNA processing substrate (MNXM21624; metacycM:RNASE-III-MRNA-PROCESSING-SUBSTRATE)
- RNase III processing product mRNA (MNXM21625; metacycM:RNASE-III-PROCESSING-PRODUCT-MRNA)
- ssRNAs (MNXM733352; seedM:cpd28540), C15H21O22P4*5, charge -4, SMILES [*]OP(=O)([O-])OC[C@H]1O[C@@H]([*])[C@H](O)[C@@H]1OP(=O)([O-])OC[C@H]1O[C@@H]([*])[C@H](O)[C@@H]1OP(=O)([O-])OC[C@H]1O[C@@H]([*])[C@H](O)[C@@H]1OP(=O)([O-])O[*]

The same reaction in each source database:
- ModelSEED: RNASE-III-MRNA-PROCESSING-SUBSTRATE = RNASE-III-PROCESSING-PRODUCT-MRNA + 2 ssRNAs

Names: ribonuclease 3; 3.1.26.3-RXN.c; RNase III; ribonuclease III; 3.1.26.3-RXN.p
EC numbers: 3.1.26.3 (ribonuclease III)
Source identifiers: ModelSEED rxn17831, ModelSEED rxn17832
MetaNetX MNXR174269
